Reaction: NADH + acetyl-CoA + H(+) + Trans4Decenoyl Coenzyme A = CoA + Trans2,6Dodecadienoyl Coenzyme A + NAD(+) + H2O
Mass and charge balanced.
Compounds:
- NADH (MNXM10; chebi:57945), C21H27N7O14P2, charge -2, SMILES NC(=O)C1=CN([C@@H]2O[C@H](COP(=O)([O-])OP(=O)([O-])OC[C@H]3O[C@@H](N4C=NC5=C4N=CN=C5N)[C@H](O)[C@@H]3O)[C@@H](O)[C@H]2O)C=CC1
- acetyl-CoA (MNXM1104266; chebi:57288), C23H34N7O17P3S, charge -4, SMILES CC(=O)SCCNC(=O)CCNC(=O)[C@H](O)C(C)(C)COP(=O)([O-])OP(=O)([O-])OC[C@H]1O[C@@H](N2C=NC3=C2N=CN=C3N)[C@H](O)[C@@H]1OP(=O)([O-])[O-]
- H(+) (MNXM1; mnx:PROTON), H, charge 1, SMILES [H+]
- Trans4Decenoyl Coenzyme A (MNXM744903; biggM:tdec4ecoa), C31H48N7O17P3S, charge -4, SMILES CCCCCC=CCCC(=O)SCCNC(=O)CCNC(=O)[C@H](O)C(C)(C)COP(=O)([O-])OP(=O)([O-])OC[C@H]1O[C@@H](N2C=NC3=C(N)N=CN=C32)[C@H](O)[C@@H]1OP(=O)([O-])[O-]
- CoA (MNXM727276; chebi:57287), C21H32N7O16P3S, charge -4, SMILES CC(C)(COP(=O)([O-])OP(=O)([O-])OC[C@H]1O[C@@H](N2C=NC3=C2N=CN=C3N)[C@H](O)[C@@H]1OP(=O)([O-])[O-])[C@@H](O)C(=O)NCCC(=O)NCCS
- Trans2,6Dodecadienoyl Coenzyme A (MNXM744902; biggM:tddedi2coa), C33H50N7O17P3S, charge -4, SMILES CCCCC/C=C/CC/C=C/C(=O)SCCNC(=O)CCNC(=O)[C@H](O)C(C)(C)COP(=O)([O-])OP(=O)([O-])OC[C@H]1O[C@@H](N2C=NC3=C(N)N=CN=C32)[C@H](O)[C@@H]1OP(=O)([O-])[O-]
- NAD(+) (MNXM8; chebi:57540), C21H26N7O14P2, charge -1, SMILES NC(=O)C1=CC=C[N+]([C@@H]2O[C@H](COP(=O)([O-])OP(=O)([O-])OC[C@H]3O[C@@H](N4C=NC5=C4N=CN=C5N)[C@H](O)[C@@H]3O)[C@@H](O)[C@H]2O)=C1
- H2O (WATER; mnx:WATER), H2O, charge 0, SMILES [H]O[H]

The same reaction in each source database:
- BiGG: Acetyl-CoA + H+ + Nicotinamide adenine dinucleotide - reduced + Trans4Decenoyl Coenzyme A = Coenzyme A + H2O H2O + Nicotinamide adenine dinucleotide + Trans2,6Dodecadienoyl Coenzyme A

Names: Fatty Acid Beta Oxidation Trans (C12:2->C10:1), Mitochondrial

Source identifiers: BiGG FAOXTC122TC101m
MetaNetX MNXR157420
